Reaction: CDP phosphohydrolase
KEGG reaction R00514

Equation
CDP + H2O <=> CMP + Orthophosphate

Compounds
H2O (C00001, H2O)
Orthophosphate (C00009, H3PO4)
CMP (C00055, C9H14N3O8P)
CDP (C00112, C9H15N3O11P2)

Substrate-product pairs
CMP / CDP (RC00002)

Pathways
Pyrimidine metabolism (map00240)
Metabolic pathways (map01100)
Nucleotide metabolism (map01232)

Enzymes
apyrase (EC 3.6.1.5)

Orthologs
apyrase (ENTPD1_3_8, CD39, K01510): human ENTPD8, ENTPD1, ENTPD3; Arabidopsis AT1G14230, AT1G14240, AT1G14250, AT2G02970
apyrase (APY, K14641): Arabidopsis APY1, APY2
Golgi apyrase (YND1, K14642): budding yeast YND1

Cross-references
RHEA: 64883
